MNXR167383: reaction in the MetaNetX namespace

Reaction: hexadecanoyl-CoA (MNXM1106160) + 1-acyl-sn-glycero-3-phospho-(1'-sn-glycerol) (MNXM97181) = 1-acyl-2-hexadecanoyl-sn-glycero-3-phospho-(1'-sn-glycerol) (MNXM146789) + CoA (MNXM727276)
Not balanced or not checked.

The same reaction in each source database:
- Rhea 37807: 1-acyl-sn-glycero-3-phospho-(1'-sn-glycerol) + hexadecanoyl-CoA = 1-acyl-2-hexadecanoyl-sn-glycero-3-phospho-(1'-sn-glycerol) + CoA
